# effector protein B
KEGG ortholog K15492
Symbol: lepB

Pathways
Legionellosis (map05134)

References
Newton HJ et al. Molecular pathogenesis of infections caused by Legionella pneumophila. Clin Microbiol Rev 23:274-98 (2010) doi:10.1128/CMR.00052-09
Shin S and Roy CR. Host cell processes that influence the intracellular survival of Legionella pneumophila. Cell Microbiol 10:1209-20 (2008) doi:10.1111/j.1462-5822.2008.01145.x
Hubber A and Roy CR. Modulation of host cell function by Legionella pneumophila type IV effectors. Annu Rev Cell Dev Biol 26:261-83 (2010) doi:10.1146/annurev-cellbio-100109-104034
